Causal activity model. Organism: Mus musculus.

1. coenzyme A diphosphatase activity, enabled by Nudt7 [direct assay: PMID 11415433]
   occurs in: peroxisome [PMID 11415433]
   output: pantetheine 4'-phosphate(2-) [PMID 11415433]
   part of: coenzyme A catabolic process [PMID 11415433]
   provides input for step 2 (Pank4 phosphatase activity)

2. phosphatase activity, enabled by Pank4 [sequence orthology: PMID 35896750]
   pantetheine 4'-phosphate(2-) => pantetheine [PMID 35896750]
   occurs in: cytosol [PMID 35896750]
   part of: coenzyme A catabolic process [PMID 35896750]

Gene products: Nudt7, Pank4

Model: Coenzyme A catabolic process 3 (Mouse)